L-isoleucine biosynthesis in Corynebacterium aurimucosum (strain ATCC 700975 / DSM 44827 / CIP 107346 / CN-1) (Corynebacterium nigricans)

Class: Amino-acid biosynthesis

Sub-pathway: L-isoleucine from 2-oxobutanoate
Step 2 of 4: Ketol-acid reductoisomerase (NADP(+)), gene ilvC (cauri_1132), UniProt C3PFX1, EC 1.1.1.86
  (2R)-2,3-dihydroxy-3-methylbutanoate + NADP(+) = (2S)-2-acetolactate + NADPH + H(+) [RHEA:22068]
  (2R,3R)-2,3-dihydroxy-3-methylpentanoate + NADP(+) = (S)-2-ethyl-2-hydroxy-3-oxobutanoate + NADPH + H(+) [RHEA:13493]
  Cofactors: Mg(2+)
  Evidence for the pathway: by sequence model
Step 3 of 4: Dihydroxy-acid dehydratase, gene ilvD (cauri_1128), UniProt C3PFW7, EC 4.2.1.9
  (2R)-2,3-dihydroxy-3-methylbutanoate => 3-methyl-2-oxobutanoate + H2O [RHEA:24809]
  (2R,3R)-2,3-dihydroxy-3-methylpentanoate => (S)-3-methyl-2-oxopentanoate + H2O [RHEA:27694]
  Cofactors: [2Fe-2S] cluster, Mg(2+)
  Evidence for the pathway: by sequence model
